EC 4.2.1.22: cystathionine beta-synthase (BRENDA) (part 3 of 6)
Reaction: L-serine + L-homocysteine = L-cystathionine + H2O

Liang, R.; Yu, W.; Du, J.; Yang, L.; Shang, M.; Guo, J. Localization of cystathionine beta synthase in mice ovaries and its expression profile during follicular development (2006), Chin. Med. J., 119, 1877-1883.
Organisms: Mus musculus
Protein: Balb/c and F1 (C57BLรBalb/c) specific pathogen-free female
Natural substrates and products: role for CBS as a mediator in interactions between oocyte and granulosa cells
Source tissue: absent in the oocytes; ovary (ubiquitously expressed in the ovary with the strongest expression in follicular cells at all stages. In late antral follicles, cystathionine beta-synthase expression is markedly higher in granulosa cells located close to the antrum and in cumulus cells around the oocyte)

Hamelet, J.; Ait-Yahya-Graison, E.; Matulewicz, E.; Noll, C.; Badel-Chagnon, A.; Camproux, A.C.; Demuth, K.; Paul, J.L.; Delabar, J.M.; Janel, N. Homocysteine threshold value based on cystathionine beta synthase and paraoxonase 1 activities in mice (2007), Eur. J. Clin. Invest., 37, 933-938.
Organisms: Mus musculus
Protein: moderate to intermediate murine model of hyperhomocysteinaemia. Using wild type and heterozygous cystathionine beta-synthase deficient mice fed a methionine enriched diet or a control diet
Natural substrates and products: hyperhomocysteinaemia is a metabolic disorder associated with the development of premature atherosclerosis. Cystathionine beta-synthase activity is significantly decreased in mice with a plasma homocysteine value greater than 0.015 mg
Source tissue: blood (hyperhomocysteinaemia is a metabolic disorder associated with the development of premature atherosclerosis. Cystathionine beta-synthase activity is significantly decreased in mice with a plasma homocysteine value greater than 0.015 mg)

Persa, C.; Osmotherly, K.; Chao-Wei Chen, K.; Moon, S.; Lou, M.F. The distribution of cystathionine beta-synthase (CBS) in the eye: implication of the presence of a trans-sulfuration pathway for oxidative stress defense (2006), Exp. Eye Res., 83, 817-823.
Organisms: Sus scrofa
Natural substrates and products: key enzyme in the trans-sulfuration pathway. Cystathionine beta-synthase may be an oxidative defense enzyme in the eye tissue, in particular in the segments of the eye where constant environmental oxidative stress is imposed
Source tissue: conjunctiva; cornea; eye (highest cystathionine beta-synthase protein presence in cornea, conjunctiva and iris, followed by retina and optic nerve. Cystathionine beta-synthase may be a oxidative defense enzyme in the eye tissue, in particular in the segments of the eye where constant environmental oxidative stress is imposed); iris; optic nerve; retina
Names used: cystathionine beta-synthase

Linnebank, M.; Semmler, A.; Kleijer, W.J.; van der Sterre, M.L.; Gaertner, J.; Fliessbach, K.; Sokolowski, P.; Koehler, W.; Schlegel, U.; Klockgether, T.; Wanders, R.J.; Schmidt, S.; Wuellner, U.; Kemp, S. The cystathionine beta-synthase variant c.844_845ins68 protects against CNS demyelination in X-linked adrenoleukodystrophy (2006), Hum. Mutat., 27, 1063-1064.
Organisms: Homo sapiens
Natural substrates and products: the cystathionine beta-synthase variant c.844_845ins68 protects against CNS demyelination in X-linked adrenoleukodystrophy

Chen, X.; Wang, L.; Fazlieva, R.; Kruger, W.D. Contrasting behaviors of mutant cystathionine beta-synthase enzymes associated with pyridoxine response (2006), Hum. Mutat., 27, 474-482.
Organisms: Homo sapiens
Substrates and products: L-serine + L-cysteine -> ?; L-serine + L-homocysteine -> cystathionine + H2O
Cofactors: pyridoxal 5'-phosphate (Km-value for wild-type enzyme: 0.00118 mM, KM-value for mutant enzyme I278T: 0.00084 mM, KM-value for mutant enzyme R266K: 0.00339 mM)
KM: 1.41 mM for L-serine (37°C, pH 8.6, mutant enzyme I278T); 1.74 mM for L-serine (37°C, pH 8.6, wild-type enzyme); 2 mM for homocysteine (37°C, pH 8.6, mutant enzyme I278T); 2.76 mM for L-serine (37°C, pH 8.6, mutant enzyme R266K); 3.59 mM for L-cysteine (37°C, pH 8.6, mutant enzyme I278T); 4.3 mM for L-cysteine (37°C, pH 8.6, mutant enzyme R266K); 6.11 mM for L-cysteine (37°C, pH 8.6, wild-type enzyme); 7.17 mM for homocysteine (37°C, pH 8.6, mutant enzyme R266K); 7.17 mM for homocysteine (37°C, pH 8.6, wild-type enzyme)
kcat: 0.031-0.51 s-1 for L-homocysteine (37°C, pH 8.6, wild-type enzyme); 0.04-1.97 s-1 for L-homocysteine (37°C, pH 8.6, mutant enzyme R266K); 0.04 s-1 for L-cysteine (37°C, pH 8.6, mutant enzyme I278T); 0.052-2.1 s-1 for L-serine (37°C, pH 8.6, wild-type enzyme); 0.09 s-1 for L-homocysteine (37°C, pH 8.6, mutant enzyme I278T); 0.15 s-1 for L-serine (37°C, pH 8.6, mutant enzyme I278T); 1.95 s-1 for L-cysteine (37°C, pH 8.6, mutant enzyme R266K); 2.9 s-1 for L-serine (37°C, pH 8.6, mutant enzyme R266K); 3.13 s-1 for L-cysteine (37°C, pH 8.6, wild-type enzyme); 4.39 s-1 for L-cysteine (37°C, pH 8.6, wild-type enzyme); 7.93 s-1 for L-homocysteine (37°C, pH 8.6, wild-type enzyme); 9.06 s-1 for L-homocysteine (37°C, pH 8.6, mutant enzyme R266K); 10.19 s-1 for L-serine (37°C, pH 8.6, wild-type enzyme)
Variants: I278T (1-5% of the specific activity of the wild-type enzyme. Decreased activity is due to reduced turnover rate and not substrate binding. Mutant enzyme does not have altered affinity for 5'-pyridoxal phosphate. KM-value for pyridoxal 5'-phosphate is 1.4fold lower than wild-type value. KM-value for L-serine is 1.2fold lower than wild-type value. KM-value for L-homocysteine is 3.6fold higher than wild-type value. KM-value for L-cysteine is 1.7 fold lower than wild-type value); R266K (30-100% of the specific activity of the wild-type enzyme. Decreased activity is due to reduced turnover rate and not substrate binding. Reduced affinity for 5'-pyridoxal phosphate compared to the wild type enzyme. KM-value for pyridoxal 5'-phosphate is 2.9fold higher than wild-type value. KM-value for L-serine is 1.6fold lower than wild-type value. KM-value for L-homocysteine is identical to wild-type value. KM-value for L-cysteine is 1.4 fold lower than wild-type value)
Cloning: expression in Escherichia coli

Vyletal, P.; Sokolova, J.; Cooper, D.N.; Kraus, J.P.; Krawczak, M.; Pepe, G.; Rickards, O.; Koch, H.G.; Linnebank, M.; Kluijtmans, L.A.; Blom, H.J.; Boers, G.H.; Gaustadnes, M.; Skovby, F.; Wilcken, B.; Wilcken, D.E.; Andria, G.; Sebastio, G.; Naughten, E.R.; Yap, S.; Ohura, T.; Pronicka, E.; Laszlo, A.; Ko, K.o.z. Diversity of cystathionine beta-synthase haplotypes bearing the most common homocystinuria mutation c.833T>C: a possible role for gene conversion (2007), Hum. Mutat., 28, 255-264.
Organisms: Homo sapiens
Variants: c.833T4C transition (p.I278 T) in the cystathionine beta synthase gene represents the most common cause of pyridoxine-responsive homocystinuria in Western Eurasians. The frequency of the pathogenic c.833C allele, as observed in healthy newborns from several European countries, is about 20fold higher than expected on the basis of the observed number of symptomatic homocystinuria patients carrying this mutation, implying clinical underascertainment. The c.833C mutation is also present in combination with a 68-bp insertion, c.[833C, 844_845ins68], in a substantial proportion of chromosomes from nonhomocystinuric individuals worldwide

Chen, C.; Beattie, G.A. Characterization of the osmoprotectant transporter OpuC from Pseudomonas syringae and demonstration that cystathionine-beta-synthase domains are required for its osmoregulatory function (2007), J. Bacteriol., 189, 6901-6912.
Organisms: Pseudomonas syringae
Natural substrates and products: cystathionine-beta-synthase domains in the ATP-binding component of OpuC are required for transporter function
Application: analysis (usefulness of the CBS domains as predictors of osmoregulatory activity)
Names used: osmoprotectant transporter OpuC

Puranik, M.; Weeks, C.L.; Lahaye, D.; Kabil, O.; Taoka, S.; Nielsen, S.B.; Groves, J.T.; Banerjee, R.; Spiro, T.G. Dynamics of carbon monoxide binding to cystathionine beta-synthase (2006), J. Biol. Chem., 281, 13433-13438.
Organisms: Homo sapiens
Protein: CBS (P35520)
Substrates and products: L-serine + L-homocysteine -> cystathionine + H2O
Cofactors: heme (carbon monoxide or nitric oxide can bind to the cofactor, resulting in enzyme inhibition)
Inhibitors (-): CO (can bind to the cofactor heme, resulting in enzyme inhibition. CBS exhibits strong anticooperativity in CO binding)

Yamanishi, M.; Kabil, O.; Sen, S.; Banerjee, R. Structural insights into pathogenic mutations in heme-dependent cystathionine-beta-synthase (2006), J. Inorg. Biochem., 100, 1988-1995.
Organisms: Homo sapiens
Protein: CBS (P35520)
Substrates and products: L-serine + L-homocysteine -> cystathionine + H2O
Cofactors: heme
Variants: D444N (basal activity of the recombinant D444N mutant is 1.5fold higher than that of wild-type enzyme under similar conditions but 1.3fold lower than wild-type enzyme in the presence of S-adenosyl-L-methionine. D444N mutant retains the ability to bind AdoMet albeit with reduced affinity); I437T (mutation results in loss of S-adenosyl-L-methionine-dependent activation but exhibits basal activity that is comparable to that of wild-type enzyme expressed under the same conditions. Purified recombinant I435T shows a two to 3fold higher basal activity compared to wild-type enzyme but is unresponsive to the allosteric activator S-adenosyl-L-methionine); structural insights into pathogenic mutations; S466L (mutant exhibits a higher basal activity than wild-type enzyme but cannot be further activated by the allosteric effecto S-adenosyl-L-methionine)

Proudfoot, M.; Sanders, S.A.; Singer, A.; Zhang, R.; Brown, G.; Binkowski, A.; Xu, L.; Lukin, J.A.; Murzin, A.G.; Joachimiak, A.; Arrowsmith, C.H.; Edwards, A.M.; Savchenko, A.V.; Yakunin, A.F. Biochemical and structural characterization of a novel family of cystathionine beta-synthase domain proteins fused to a Zn ribbon-like domain (2008), J. Mol. Biol., 375, 301-315.
Organisms: Pyrococcus furiosus, Pyrococcus horikoshii, Thermoplasma acidophilum, Thermoplasma volcanium
Metals and ions: Ca2+ (contains 0.38 Ca atoms/subunit) [Pyrococcus furiosus]; Fe (contains 0.13 Fe atoms/subunit) [Thermoplasma volcanium]; Fe (contains 0.67 Fe atoms/subunit, in minimal medium) [Thermoplasma acidophilum]; Fe2+ (contains 0.16 Fe atoms/subunit) [Pyrococcus furiosus]; Zn (contains 0.17 Zn atoms/subunit, in minimal medium) [Thermoplasma acidophilum]; Zn (contains 0.25 Zn atoms/subunit) [Thermoplasma volcanium]; Zn2+ (contains 0.35 Zn atoms/subunit) [Pyrococcus furiosus]
Subunits: dimer (2 * 19700, calculated from sequence) [Thermoplasma volcanium]; dimer (2 * 20300, calculated from sequence) [Thermoplasma acidophilum]; trimer (3 * 20200, calculated from sequence) [Pyrococcus furiosus]
Molecular weight: 19700 Da (2 * 19700, calculated from sequence) [Thermoplasma volcanium]; 20200 Da (3 * 20200, calculated from sequence) [Pyrococcus furiosus]; 20300 Da (2 * 20300, calculated from sequence) [Thermoplasma acidophilum]; 36800 Da (gel filtration) [Thermoplasma volcanium]; 38000 Da (gel filtration) [Thermoplasma acidophilum]; 62800 Da (gel filtration) [Pyrococcus furiosus]
Crystal structure: crystal structures of both mercury- and iron-bound TA0289 (1.52.0 A resolution) reveals a dimeric protein whose intersubunit contacts are formed exclusively by the alpha-helices of two cystathionine beta-synthase subdomains, whereas the C-terminal domain has a classical Zn ribbon planar architecture [Thermoplasma acidophilum]
Cloning: N-terminal cystathionine beta-synthase domain fused to the C-terminal Zn ribbon domain is overexpressed in Escherichia coli [Pyrococcus furiosus, Thermoplasma acidophilum, Pyrococcus horikoshii, Thermoplasma volcanium]
Purification: N-terminal cystathionine beta-synthase domain fused to the C-terminal Zn ribbon domain overexpressed in Escherichia coli [Pyrococcus furiosus, Thermoplasma acidophilum, Pyrococcus horikoshii, Thermoplasma volcanium]
Names used: PF1953 [Pyrococcus furiosus]; PH0267 [Pyrococcus horikoshii]; TA0289 [Thermoplasma acidophilum]; TV1335 [Thermoplasma volcanium]

Singh, L.R.; Chen, X.; Kozich, V.; Kruger, W.D. Chemical chaperone rescue of mutant human cystathionine beta-synthase (2007), Mol. Genet. Metab., 91, 335-342.
Organisms: Homo sapiens
Variants: A226T (mutant exhibits slight rescue with trimethylamine N-oxide and proline, but not glycerol, DMSO, or sorbitol); D376N (mutant is not rescuable by any of the chemical chaperones); G307S (mutant is not rescuable by any of the chemical chaperones); I278T (expression of human mutant CBS proteins in Saccharomyces cerevisiae reveals that the disease causing mutation severely inhibits enzyme activity and cannot support growth of yeast on cysteine-free media. The osmolyte chemical chaperones glycerol, trimethylamine-N-oxide, dimethylsulfoxide, proline or sorbitol, when added to yeast media, allows growth on cysteine-free media and causes increased enzyme activity from I278T mutant protein. The increase in enzyme activity is associated with stabilization of the tetramer form of the enzyme. This effect is not specific to yeast, as addition of the chaperone glycerol results in increased I278T activity when the enzyme is produced either in Escherichia coli or in a coupled in vitro transcription/translation reaction. No stimulation of specific activity is observed when chaperones are added directly to purified I278T indicating that the presence of chemical chaperones is required during translation); N228S (mutant is not rescuable by any of the chemical chaperones); Q526K (mutant is not rescuable by any of the chemical chaperones); T262M (expression of human mutant CBS proteins in Saccharomyces cerevisiae reveals that the disease causing mutation severely inhibits enzyme activity and cannot support growth of yeast on cysteine-free media. The osmolyte chemical chaperones glycerol, trimethylamine-N-oxide, dimethylsulfoxide, proline or sorbitol, when added to yeast media, allows growth on cysteine-free media and causes increased enzyme activity from I278T mutant protein. The increase in enzyme activity is associated with stabilization of the tetramer form of the enzyme. This effect is not specific to yeast, as addition of the chaperone glycerol results in increased I278T activity when the enzyme is produced either in Escherichia coli or in a coupled in vitro transcription/translation reaction. No stimulation of specific activity is observed when chaperones are added directly to purified I278T indicating that the presence of chemical chaperones is required during translation); T353M (expression of human mutant CBS proteins in Saccharomyces cerevisiae reveals that the disease causing mutation severely inhibits enzyme activity and cannot support growth of yeast on cysteine-free media. The osmolyte chemical chaperones glycerol, trimethylamine-N-oxide, dimethylsulfoxide, proline or sorbitol, when added to yeast media, allows growth on cysteine-free media and causes increased enzyme activity from I278T mutant protein. The increase in enzyme activity is associated with stabilization of the tetramer form of the enzyme. This effect is not specific to yeast, as addition of the chaperone glycerol results in increased I278T activity when the enzyme is produced either in Escherichia coli or in a coupled in vitro transcription/translation reaction. No stimulation of specific activity is observed when chaperones are added directly to purified I278T indicating that the presence of chemical chaperones is required during translation)
Cloning: expression of human mutant CBS proteins in Saccharomyces cerevisiae reveals that the disease causing mutation severely inhibits enzyme activity and cannot support growth of yeast on cysteine-free media. The osmolyte chemical chaperones glycerol, trimethylamine-N-oxide, dimethylsulfoxide, proline or sorbitol, when added to yeast media, allows growth on cysteine-free media and causes increased enzyme activity from I278T mutant protein. The increase in enzyme activity is associated with stabilization of the tetramer form of the enzyme. This effect is not specific to yeast, as addition of the chaperone glycerol results in increased I278T activity when the enzyme is produced either in Escherichia coli or in a coupled in vitro transcription/translation reaction. No stimulation of specific activity is observed when chaperones are added directly to purified I278T indicating that the presence of chemical chaperones is required during translation

Singh, S.; Madzelan, P.; Banerjee, R. Properties of an unusual heme cofactor in PLP-dependent cystathionine beta-synthase (2007), Nat. Prod. Rep., 24, 631-639.
Organisms: Homo sapiens
Protein: CBS (P35520)
Cofactors: heme (the in vitro activity of cystathionine beta-synthase is sensitive to the redox state of the heme and is higher in the ferric form. Both carbon monoxide and nitric oxide bind to ferrous heme and inhibit the enzyme. The crystal structure of the protein reveals that the heme is about 20 A away from the active site); pyridoxal 5'-phosphate
Inhibitors (-): carbon monoxide; nitric oxide

Prudova, A.; Bauman, Z.; Braun, A.; Vitvitsky, V.; Lu, S.C.; Banerjee, R. S-adenosylmethionine stabilizes cystathionine beta-synthase and modulates redox capacity (2006), Proc. Natl. Acad. Sci. USA, 103, 6489-6494.
Organisms: Homo sapiens, Mus musculus
Protein: mouse model for spontaneous steatohepatitis in which the gene for the MAT1A isoenzyme encoding AdoMet synthetase has been disrupted [Mus musculus]
Natural substrates and products: L-serine + L-homocysteine -> cystathionine + H2O [Mus musculus, Homo sapiens]
Activators (+): S-adenosyl-L-methionine (the enzyme is allosterically activated by S-adenosyl-L-methionine under normal conditions but is destabilized under pathological conditions) [Mus musculus, Homo sapiens]
Source tissue: hepatoma cell (reduced cystathionine beta-synthase) [Homo sapiens]
Stability: binding of S-adenosyl-L-methionine stabilizes cystathionine beta-synthase against degradation. Under pathological conditions with reduced levels of S-adenosyl-L-methionine (human hepatocellular carcinoma), level of cystathionine beta-synthase is diminished. This decrease in cystathionine beta-synthase level correlates with reduced glutathione that is, in turn, associated with increased vulnerability to oxidative stress. Posttranslational regulation of cystathionine beta-synthase stability by S-adenosyl-L-methionine provides a mechanism for achieving coordinate changes in cellular methylation and antioxidant status that is observed in a number of disease states [Homo sapiens]; binding of S-adenosyl-L-methionine stabilizes cystathionine beta-synthase against degradation. Under pathological conditions with reduced levels of S-adenosyl-L-methionine (mouse model for chronic steatohepatitis), level of cystathionine beta-synthase is diminished. This decrease in cystathionine beta-synthase level correlates with reduced glutathione that is, in turn, associated with increased vulnerability to oxidative stress. Posttranslational regulation of cystathionine beta-synthase stability by S-adenosyl-L-methionine provides a mechanism for achieving coordinate changes in cellular methylation and antioxidant status that is observed in a number of disease states [Mus musculus]

Liang, R.; Yu, W.D.; Du, J.B.; Yang, L.J.; Yang, J.J.; Xu, J.; Shang, M.; Guo, J.Z. Cystathionine beta synthase participates in murine oocyte maturation mediated by homocysteine (2007), Reprod. Toxicol., 24, 89-96.
Organisms: Mus musculus
Protein: Cbs (Q91WT9)
Natural substrates and products: L-serine + L-homocysteine -> cystathionine + H2O (the enzyme participates in the process of oocyte maturation)

Summers, C.M.; Hammons, A.L.; Mitchell, L.E.; Woodside, J.V.; Yarnell, J.W.; Young, I.S.; Evans, A.; Whitehead, A.S. Influence of the cystathionine beta-synthase 844ins68 and methylenetetrahydrofolate reductase 677C>T polymorphisms on folate and homocysteine concentrations (2008), Eur. J. Hum. Genet., 16, 1010-1013.
Organisms: Homo sapiens
Substrates and products: L-serine + L-homocysteine => L-cystathionine + H2O
Cofactors: pyridoxal 5'-phosphate
Variants: homocysteine levels in 5,10-methylenetetrahydrofolate reductase 677TT homozygotes who carry the cystathionine beta-synthase 844ins68 allele are significantly lower than in those who do not
Names used: CBS

Ott, N.; Geddert, H.; Sarbia, M. Polymorphisms in methionine synthase (A2756G) and cystathionine beta-synthase (844ins68) and susceptibility to carcinomas of the upper gastrointestinal tract (2008), J. Cancer Res. Clin. Oncol., 134, 405-410.
Organisms: Homo sapiens
Cofactors: pyridoxal 5'-phosphate
Variants: a 68 bp CBS insertion polymorphism in exon 8 is associated with decreased enzyme activity
Application: medicine (there is no association between the CBS (844ins68) insertion polymorphism and cancer of the upper gastrointestinal tract)
Names used: CBS

Jeong, B.C.; Yoo, K.S.; Jung, K.W.; Shin, J.S.; Song, H.K. Purification, crystallization and preliminary X-ray diffraction analysis of a cystathionine beta-synthase domain-containing protein, CDCP2, from Arabidopsis thaliana (2008), Acta Crystallogr. Sect. F, 64, 825-827.
Organisms: Arabidopsis thaliana
Crystal structure: hanging drop vapour diffusion method, 100 mM phosphate-acetate pH 4.2, 200 mM NaCl and 20% (w/v) PEG 8000
Cloning: CDCP2 is expressed in Escherichia coli BL21 (DE3) cells, selenomethionine-substituted CDCP2 is expressed using B834 (DE3) cells
Purification: glutathione-linked resin chromatography, HiTrap Q Fast Flow column chromatography, GST-Sepharose column chromatography, and Superose 12 gel-filtration
Names used: CBS; CDCP2; cystathionine beta-synthase domain-containing protein

Prathapasinghe, G.A.; Siow, Y.L.; Xu, Z.; O, K. Inhibition of cystathionine-beta-synthase activity during renal ischemia-reperfusion: role of pH and nitric oxide (2008), Am. J. Physiol. Renal Physiol., 295, F912-F922.
Organisms: Rattus norvegicus
Substrates and products: L-serine + L-homocysteine -> L-cystathionine + H2O
Cofactors: pyridoxal 5'-phosphate (CBS is a pyridoxal 5'-phosphate-dependent enzyme)
Inhibitors (-): the CBS activity is significantly reduced in kidneys subjected to ischemia alone (15-60 min) or subjected to ischemia followed by reperfusion for 1-24 h, injection of alkaline solution into the kidney partially restores the CBS activity during ischemia, reduction of CBS activity during reperfusion is accompanied by an elevation of nitrate and nitrite in the kidney tissue, injection of 2-phenyl-4,4,5,5-tetramethylimidazoline-1-oxyl-3-oxide restores the CBS activity in the kidneys subjected to ischemia-reperfusion; nitric oxide (irreversible inhibition)
Source tissue: kidney
pH optimum: 8.5
pH range: 6.5-10
Names used: CBS; cystathionine-beta-synthase

Carballal, S.; Madzelan, P.; Zinola, C.F.; Grana, M.; Radi, R.; Banerjee, R.; Alvarez, B. Dioxygen reactivity and heme redox potential of truncated human cystathionine beta-synthase (2008), Biochemistry, 47, 3194-3201.
Organisms: Homo sapiens
Natural substrates and products: the oxidation of CBS by dioxygen appears to proceed directly from the ferrous to the ferric state, presumably via an outer sphere electron transfer reaction
Substrates and products: L-serine + L-homocysteine -> L-cystathionine + H2O
Cofactors: heme (heme in CBS is six-coordinate, low spin, and contains cysteine and histidine as axial ligands, the unusual heme in CBS represents a potential source of cytosolic superoxide radical); pyridoxal 5'-phosphate
Cloning: in a recombinant expression system (pGEX4T1/hCBSDELTAC143) that produces a fusion protein with glutathione S-transferase
Names used: CBS

Ozaki, S.; Inada, A.; Sada, K. Modulation of cystathionine beta-synthase activity by the Arg-51 and Arg-224 mutations (2008), Biosci. Biotechnol. Biochem., 72, 2318-2323.
Organisms: Homo sapiens
Protein: CBS (P35520)
Substrates and products: L-serine + L-homocysteine -> L-cystathionine + H2O
Cofactors: heme (the specific activity of CBS improves 1.8-2.8fold under truncation of R51A and R224A when the heme iron is in the ferric state); pyridoxal 5'-phosphate
Specific activity: 1.2 µmol/min/mg (truncated ferrous mutant enzyme R51A, at 37°C and pH 8); 1.3 µmol/min/mg (full-length ferrous mutant enzyme R224A, at 37°C and pH 8); 1.3 µmol/min/mg (full-length ferrous mutant enzyme R51A, at 37°C and pH 8); 2.2 µmol/min/mg (full-length ferric mutant enzyme R224A, at 37°C and pH 8); 2.2 µmol/min/mg (full-length ferric mutant enzyme R51A, at 37°C and pH 8); 2.8 µmol/min/mg (full-length ferrous wild type enzyme, at 37°C and pH 8); 3.8 µmol/min/mg (truncated ferrous mutant enzyme R224A, at 37°C and pH 8); 4 µmol/min/mg (truncated ferric mutant enzyme R51A, at 37°C and pH 8); 5.2 µmol/min/mg (truncated ferric wild type enzyme, at 37°C and pH 8); 6 µmol/min/mg (truncated ferric mutant enzyme R224A, at 37°C and pH 8); 8 µmol/min/mg (truncated ferrous wild type enzyme, at 37°C and pH 8); 10.3 µmol/min/mg (full-length ferric wild type enzyme, at 37°C and pH 8)
Variants: R224A (the mutation decreases CBS activity by approximately 50%); R51A (the mutation decreases CBS activity by approximately 50%)
pH optimum: 8
Cloning: full-length CBS and truncated enzyme containing residues 1-397 are expressed in Escherichia coli BL21 cells
Purification: GST Trap FF column chromatography and Mono Q column chromatography
Names used: CBS

Ozaki, S.; Doi, M.; Migita, C.T. Modulation of cystathionine beta-synthase activity by altering heme environment (2008), Chem. Lett., 37, 208-209.
Organisms: Homo sapiens
Substrates and products: L-serine + L-homocysteine -> L-cystathionine + H2O
Cofactors: heme (the specific activity of the alkaline form is approximately 25% of that for the intact CBS enzyme when the heme iron is in the ferric state); pyridoxal 5'-phosphate
Inhibitors (-): the alternation of heme environment inactivates the enzyme
Subunits: homodimer (truncated CBS, X-ray crystallography)
Cloning: the truncated human CBS enzyme consisting of residue 1-397 is expressed in the glutathione S-transferase fusion expression system
Names used: CBS; CBS424 (inactive form of CBS)

Jakubowski, H.; Boers, G.H.; Strauss, K.A. Mutations in cystathionine beta-synthase or methylenetetrahydrofolate reductase gene increase N-homocysteinylated protein levels in humans (2008), FASEB J., 22, 4071-4076.
Organisms: Homo sapiens
Cofactors: heme; pyridoxal 5'-phosphate
Source tissue: fibroblast
Variants: C165Y (the mutation is associated with homocystinuria); D444N (the mutation is associated with homocystinuria); I152M (the mutation is associated with homocystinuria); I278T (the mutation is associated with homocystinuria); mutations in the cystathionine beta-synthase gene lead to markedly elevated levels of circulating plasma homocysteine-thiolactone; R125W (the mutation is associated with homocystinuria); R369C (the mutation is associated with homocystinuria); R491C (the mutation is associated with homocystinuria); T434N (the mutation is associated with homocystinuria); V180A (the mutation is associated with homocystinuria); V371M (the mutation is associated with homocystinuria)
Application: medicine (CBS-deficient patients have significantly elevated plasma levels of prothrombotic N-homocysteine-fibrinogen)
Names used: CBS

Romano, M.; Bacalini, M.G.; Verschoor, E.J.; Crovella, S.; Baralle, F.E. Origin and evolution of the c.844_845ins68/c.833T>C mutations within the cystathionine beta-synthase gene in great apes (2008), FEBS Lett., 582, 423-426.
Organisms: Chlorocebus aethiops, Gorilla gorilla, Macaca arctoides, Macaca fascicularis, Macaca fuscata, Nomascus gabriellae, Nomascus leucogenys, Pan paniscus, Pan troglodytes, Papio hamadryas, Pongo pygmaeus
Protein: vervet monkey [Chlorocebus aethiops]; stump-tailed macaque [Macaca arctoides]; long-tailed macaque [Macaca fascicularis]; japanese macaque [Macaca fuscata]; crested gibbon [Nomascus gabriellae]; Northern white-cheeked gibbon [Nomascus leucogenys]; Bonobo-pygmy chimpanzee [Pan paniscus]; common chimpanzee [Pan troglodytes]; Hamadryas baboon [Papio hamadryas]; orang utan [Pongo pygmaeus]
Substrates and products: L-serine + L-homocysteine -> L-cystathionine + H2O [Chlorocebus aethiops, Macaca fascicularis, Macaca fuscata, Papio hamadryas, Pan troglodytes, Pongo pygmaeus, Gorilla gorilla, Macaca arctoides, Pan paniscus, Nomascus gabriellae, Nomascus leucogenys]
Names used: CBS [Chlorocebus aethiops, Macaca fascicularis, Macaca fuscata, Papio hamadryas, Pan troglodytes, Pongo pygmaeus, Gorilla gorilla, Macaca arctoides, Pan paniscus, Nomascus gabriellae, Nomascus leucogenys]

Shintani, T.; Iwabuchi, T.; Soga, T.; Kato, Y.; Yamamoto, T.; Takano, N.; Hishiki, T.; Ueno, Y.; Ikeda, S.; Sakuragawa, T.; Ishikawa, K.; Goda, N.; Kitagawa, Y.; Kajimura, M.; Matsumoto, K.; Suematsu, M. Cystathionine beta-synthase as a carbon monoxide-sensitive regulator of bile excretion (2009), Hepatology, 49, 141-150.
Organisms: Mus musculus, Rattus norvegicus
Substrates and products: cysteine + ? -> H2S + ? [Mus musculus, Rattus norvegicus]; L-serine + L-homocysteine -> L-cystathionine + H2O [Mus musculus, Rattus norvegicus]
Cofactors: heme [Mus musculus, Rattus norvegicus]; pyridoxal 5'-phosphate [Mus musculus, Rattus norvegicus]
Inhibitors (-): carbon monoxide (binds to the prosthetic heme, stabilizing 6-coordinated CO-Fe(II)-histidine complex to block the activity) [Mus musculus, Rattus norvegicus]; not inhibited by nitric oxide [Mus musculus, Rattus norvegicus]
Source tissue: liver [Mus musculus]
Names used: CBS [Mus musculus, Rattus norvegicus]

Gupta, S.; Wang, L.; Hua, X.; Krijt, J.; Kozich, V.; Kruger, W.D. Cystathionine beta-synthase p.S466L mutation causes hyperhomocysteinemia in mice (2008), Hum. Mutat., 29, 1048-1054.
Organisms: Homo sapiens
Substrates and products: L-serine + L-homocysteine -> L-cystathionine + H2O
Cofactors: pyridoxal 5'-phosphate
Activators (+): S-adenosyl-L-methionine (about 4fold increase of specific activity in the presence of 0.25 mM S-adenosyl-L-methionine)
KM: 0.77 mM for L-serine (mutant enzyme S466L, in the presence of 0.25 mM S-adenosyl-L-methionine); 0.78 mM for L-serine (wild type enzyme, in the presence of 0.25 mM S-adenosyl-L-methionine); 1.1 mM for L-homocysteine (mutant enzyme S466L, in the presence of 0.25 mM S-adenosyl-L-methionine); 2.5 mM for L-homocysteine (wild type enzyme, in the presence of 0.25 mM S-adenosyl-L-methionine)
Source tissue: brain; kidney; liver (highest activity)
Variants: S466L (the mutation causes hyperhomocysteinemia by affecting both the steady state level of CBS protein and by reducing the efficiency of the enzyme in vivo, S466L is enzymatically active, forms tetramers, and lacks S-adenosyl-L-methionine inducibility)
Cloning: wild type enzyme is expressed in Mus musculus and mutant enzyme S466L is expressed in Saccharomyces cerevisiae strain WY35 and in Mus musculus
Names used: CBS

Majtan, T.; Singh, L.R.; Wang, L.; Kruger, W.D.; Kraus, J.P. Active cystathionine beta-synthase can be expressed in heme-free systems in the presence of metal-substituted porphyrins or a chemical chaperone (2008), J. Biol. Chem., 283, 34588-34595.
Organisms: Homo sapiens
Substrates and products: L-serine + L-homocysteine -> L-cystathionine + H2O
Cofactors: heme (requires a heme cofactor for maximal activity, heme plays a key role in proper CBS folding and assembly); pyridoxal 5'-phosphate (dependent on)
Activators (+): treatment with 0.2 M trimethylamine-N-oxide results in rescuing expression as well as activity of CBS to 82% of human wild type CBS produced in a yeast heme-deficient strain; S-adenosyl-L-methionine (allosteric activation)
Inhibitors (-): Co3+ (Co3+ has 30-60% of the specific activity of Fe3+-CBS); Mn3+ (Mn3+ has 30-60% of the specific activity of Fe3+-CBS)
Cloning: expressed in heme-deficient strains of Saccharomyces cerevisiae and Escherichia coli
Purification: glutathione-Sepharose column chromatography
Names used: CBS